Influence of high CO2 concentration on hormone and stomatal regulation
Transcriptional Analysis of Masson Pine (Pinus massoniana) under High CO2 Stress. Fan Wu, et al. Genes (Basel). 2019 Oct;10(10):804. PMC6826509, F4

Influence of high CO2 concentration on hormone and stomatal regulation. (A) The hormone biosynthesis pathways and stomatal regulation mechanism according to Zhao []. The mazarine, green, brown, purple and wathet frame represents ABA, GA, SA, JA and BR synthetic pathways, respectively. The blue and yellow block represents advanced and early C-6 oxidation pathway in BR biosynthesis, respectively. The different enzymes are shown in red font. Sharp and T-shaped arrows indicate positive and negative regulation, respectively. (B) Expression changes in the genes involved in metabolic pathways in response to stress. White indicates no change, red up-regulation, and blue down-regulation in each treatment, as shown in the color bar for a log2 fold change scale. The abbreviations in the figure are shown in from .

Possible Homo sapiens genes, matched automatically to the figure's text: KLHL27, CPD, CPP, LOX, CS
